# TBXT (T-box transcription factor T)

Organism: Homo sapiens
Source: CollecTRI
Content: signed transcription factor to target gene interactions collected from curated and text-mined resources

Targets with no sign in the literature, counted as activated by default (15):
- BMP4 (bone morphogenetic protein 4): ExTRI; PMID 17068183
- THY1 (Thy-1 cell surface antigen): ExTRI; PMID 17068183
- IGKC (immunoglobulin kappa constant): ExTRI; PMID 18336814
- TYRP1 (tyrosinase related protein 1): ExTRI; PMID 9710594
- NANOG (Nanog homeobox): ExTRI; PMID 16801560
- DKK1 (dickkopf Wnt signaling pathway inhibitor 1): ExTRI; PMID 17068183
- DPPA4 (developmental pluripotency associated 4): ExTRI; PMID 17068183
- PDP1 (pyruvate dehydrogenase phosphatase catalytic subunit 1): ExTRI; PMID 9710594
- CRIPTO (cripto, EGF-CFC family member): ExTRI; PMID 17068183
- CXCR4 (C-X-C motif chemokine receptor 4): ExTRI; PMID 21816850
- GAPDH (glyceraldehyde-3-phosphate dehydrogenase): ExTRI; PMID 9710594
- GSC (goosecoid homeobox): ExTRI; PMID 10853824, 18336814
- SPMAP2 (sperm microtubule associated protein 2): ExTRI; PMID 9710594
- BAG6 (BAG cochaperone 6): ExTRI; PMID 9710594
- LEFTY2 (left-right determination factor 2): ExTRI; PMID 17068183
